Candidate Homo sapiens genes, from OCR of the figure and alias matching: GPR162, ACTA1, ROCK1, ACTA2, RHOC, ROCK2, RHOA, DSTN, ACTC1, ACTG1, LIMK1, CFL2, ACTG2, ACTB, CFL1

Caption: Figure 1. Cell cycle regulators and the Rho/ROCK pathway. Whereas Cyclin D1, p27, p21, and p57 collectively define the inhibitory arm of a regulatory loop linking the cell cycle to the RhoA/ROCK pathway, Cyclin A2 appears to be the first component in its activator arm.
Paper: Cyclin A2, Rho GTPases and EMT. Nawal Bendris, et al. Small GTPases. 2012 Oct 1;3(4):225-228. PMC3520886
Pathway figure: Cyclin A2, Rho GTPases and EMT
